alpha-Amyrin (cpd05522) in ModelSEED biochemistry

formula C30H50O, charge 0, mass 426.0; SMILES C[C@H]1[C@H](C)CC[C@]2(C)CC[C@]3(C)C(=CC[C@@H]4[C@@]5(C)CC[C@H](O)C(C)(C)[C@@H]5CC[C@]43C)[C@H]12; InChIKey FSLPMRQHCOLESF-SFMCKYFRSA-N

Synonyms: (3beta)-urs-12-en-3-ol; 4,4,6a,6b,8a,11,12,14b-octamethyl-1,2,3,4,4a,5,6,6a,6b,7,8,8a,9,10,11,12,12a,14,14a,14b-icosahydropicen-3-ol; 5alpha-urs-12-en-3beta-ol; alpha-Amyrenol; alpha-amyrenol; alpha-amyrine; urs-12-ene-3beta-ol; viminalol

KEGG C08615; MetaCyc CPD-8250; ChEBI 10213

Formed in:
- Squalene 2,3-oxide => alpha-Amyrin (rxn04332, EC 5.4.99.40)
Consumed in:
- O2 + alpha-Amyrin + Reduced flavin <=> H2O + H+ + Flavin + urs-12-ene-3,28-diol (rxn44866)
- 3 O2 + alpha-Amyrin + 3 Reduced flavin <=> 4 H2O + 4 H+ + Ursolic acid + 3 Flavin (rxn47183)